PEX12 (SGD:S000004628)
GO-CAM causal activity model. Organism: Saccharomyces cerevisiae S288C.

Annotated activities:
- PEX12 acts in protein import into peroxisome matrix [mutant phenotype: PMID 15536088]
- PEX12 has protein binding; input PEX10 [physical interaction: PMID 12667447]
- PEX12 has protein binding; input PEX2 [physical interaction: PMID 12667447]
- PEX12 has ubiquitin protein ligase activity [direct assay: PMID 19687296]
- PEX12 has zinc ion binding [automatically integrated combinatorial: PMID 30358795]
Other statements:
- PEX12 (located in peroxisomal membrane) [direct assay: PMID 11370741]
- PEX12 (part of peroxisomal importomer complex) [direct assay: PMID 22375831]